Taurine
Mytilus galloprovincialis, Comparative Toxicogenomics Database, MeSH D013654

Effects on cell and tissue processes:
- [sodium arsenate results in decreased regulation of response to osmotic stress] which results in increased abundance of Taurine, in Tissues (PMID 26901476)
